72 reactions in ModelSEED biochemistry, ordered through shared intermediates.

1. UDP-glucose:anthocyanidin 3-O-D-glucosyltransferase (rxn04389): UDP-glucose + Pelargonidin <=> UDP + H+ + Pelargonidin 3-glucoside. EC 2.4.1.115; dG'0 -18.4 +/- 0.5 kcal/mol (eQuilibrator)
2. malonyl-CoA:anthocyanidin-3-O-beta-D-glucoside 6''-O-malonyltransferase (rxn04616): Malonyl-CoA + Pelargonidin 3-glucoside <=> CoA + Pelargonidin 3-O-(6-O-malonyl-beta-D-glucoside). EC 2.3.1.171; dG'0 0.5 +/- 0.6 kcal/mol (eQuilibrator)
3. R07884 (rxn07674): Malonyl-CoA + Pelargonidin 3-O-(6-O-malonyl-beta-D-glucoside) <=> CoA + Pelargonidin 3-O-3'',6''-O-dimalonylglucoside. EC 2.3.1.-; dG'0 1.5 +/- 0.6 kcal/mol (eQuilibrator)
4. UDP-glucose:anthocyanidin 3-O-D-glucosyltransferase (rxn04390): UDP-glucose + IdB 1027 <=> UDP + Cyanidin 3-O-glucoside. EC 2.4.1.115
5. R06548 (rxn04403): Cyanidin 3-O-glucoside <=> Peonidin-3-glucoside
6. UDP-glucose:anthocyanidin 3-O-D-glucosyltransferase (rxn04391): UDP-glucose + Ephdine <=> UDP + Mirtillin. EC 2.4.1.115
7. R06549 (rxn04404): Mirtillin <=> Petunidin 3-glucoside
8. R07908 (rxn07698): IdB 1027 => Cyanidin 5-O-glucoside. EC 2.4.1.-
9. R07909 (rxn07699): Cyanidin 5-O-glucoside => Cyanin. EC 2.4.1.-
10. R06545 (rxn07112): 4-Coumaroyl-CoA + Cyanin <=> CoA + Shisonin. EC 2.3.1.-; dG'0 -1.3 +/- 0.6 kcal/mol (eQuilibrator)
11. malonyl-CoA:cyanidin-3-O-(6-caffeoyl-beta-D-glucoside)-5-O-beta-D-glucoside 6'''-O-malonyltransferase (rxn07700): Malonyl-CoA + Shisonin <=> CoA + Malonylshisonin. EC 2.3.1.172; dG'0 0.7 +/- 0.6 kcal/mol (eQuilibrator)
12. R06547 (rxn04402): Cyanidin 3-O-(6-O-p-coumaroyl)glucoside => Shisonin. EC 2.4.1.-
13. malonyl-CoA:pelargonidin-3-O-(6-caffeoyl-beta-D-glucoside)-5-O-beta-D-glucoside 6'''-O-malonyltransferase (rxn04614): Malonyl-CoA + Bisdemalonylsalvianin <=> CoA + Monodemalonylsalvianin. EC 2.3.1.172; dG'0 0.7 +/- 0.6 kcal/mol (eQuilibrator)
14. R06800 (rxn04615): Malonyl-CoA + Monodemalonylsalvianin <=> CoA + Salvianin. EC 2.3.1.-, 2.3.1.214; dG'0 1.8 +/- 0.6 kcal/mol (eQuilibrator)
15. R06802 (rxn04617): UDP-L-rhamnose + Pelargonidin 3-glucoside <=> UDP + H+ + Pelargonidin 3-O-rutinoside. EC 2.4.1.-; dG'0 -3.6 +/- 0.5 kcal/mol (eQuilibrator)
16. UDP-glucose:pelargonidin 3-O-rutinoside 5-O-beta-D-glucosyltransferase (rxn04618): UDP-glucose + Pelargonidin 3-O-rutinoside => UDP + H+ + Pelargonidin 3-rutinoside-5-glucopyranoside. EC 2.4.1.116; dG'0 -18.3 +/- 0.5 kcal/mol (eQuilibrator)
17. malonyl-CoA:anthocyanidin-3-O-beta-D-glucoside 6''-O-malonyltransferase (rxn04632): Malonyl-CoA + Cyanidin 3-O-glucoside <=> CoA + Cyanidin-3-(6'-malonylglucoside). EC 2.3.1.171; dG'0 0.4 +/- 0.6 kcal/mol (eQuilibrator)
18. R07885 (rxn07675): Malonyl-CoA + Cyanidin-3-(6'-malonylglucoside) <=> CoA + Cyanidin 3-O-3'',6''-O-dimalonylglucoside. EC 2.3.1.-; dG'0 1.4 +/- 0.6 kcal/mol (eQuilibrator)
19. R06818 (rxn04633): UDP-L-rhamnose + Cyanidin 3-O-glucoside <=> UDP + H+ + Cyanidin 3-O-rutinoside. EC 2.4.1.-; dG'0 -3.6 +/- 0.5 kcal/mol (eQuilibrator)
20. UDP-glucose:cyanidin 3-O-rutinoside 5-O-beta-D-glucosyltransferase (rxn04634): UDP-glucose + Cyanidin 3-O-rutinoside => UDP + H+ + Cyanidin 3-O-rutinoside 5-O-beta-D-glucoside. EC 2.4.1.116; dG'0 -18.3 +/- 0.5 kcal/mol (eQuilibrator)
21. R06544 (rxn07111): 4-Coumaroyl-CoA + Cyanidin 3-O-glucoside <=> CoA + Cyanidin 3-O-(6-O-p-coumaroyl)glucoside. EC 2.3.1.-, 2.3.1.215
22. UDP-alpha-D-glucose:cyanidin-3-O-(6-O-p-coumaroyl)glucoside 5-O-glucosyltransferase (rxn39732): UDP-glucose + Cyanidin 3-O-(6-O-p-coumaroyl)glucoside => UDP + H+ + Shisonin
23. R06546 (rxn07113): UDP-glucose + Cyanidin 3-O-glucoside => UDP + H+ + Cyanin. EC 2.4.1.-, 2.4.1.298; dG'0 -18.3 +/- 0.5 kcal/mol (eQuilibrator)
24. hydroxycinnamoyl-CoA:anthocyanidin 3,5-diglucoside 5-O-glucoside-6'''-O-hydroxycinnamoyltransferase (rxn07672): 4-Coumaroyl-CoA + Cyanin <=> CoA + Cyanidin 3-O-beta-D-glucoside 5-O-(6-coumaroyl-beta-D-glucoside). EC 2.3.1.153; dG'0 -1.3 +/- 0.6 kcal/mol (eQuilibrator)
25. R06550 (rxn07114): Mirtillin <=> Enin
26. R07873 (rxn07663): Caffeoyl-CoA + Pelargonidin 3-glucoside <=> CoA + Pelargonidin 3-O-(6-caffeoyl-beta-D-glucoside). EC 2.3.1.-
27. R07875 (rxn07665): UDP-glucose + Pelargonidin 3-O-(6-caffeoyl-beta-D-glucoside) => UDP + H+ + Bisdemalonylsalvianin. EC 2.4.1.-
28. R07876 (rxn07666): Caffeoyl-CoA + Pelargonin <=> CoA + Bisdemalonylsalvianin. EC 2.3.1.-
29. R07874 (rxn07664): UDP-glucose + Pelargonidin 3-glucoside => UDP + H+ + Pelargonin. EC 2.4.1.-; dG'0 -18.3 +/- 0.5 kcal/mol (eQuilibrator)
30. hydroxycinnamoyl-CoA:anthocyanidin 3,5-diglucoside 5-O-glucoside-6'''-O-hydroxycinnamoyltransferase (rxn07670): 4-Coumaroyl-CoA + Pelargonin <=> CoA + Pelargonidin 3-O-beta-D-glucoside 5-O-(6-coumaroyl-beta-D-glucoside). EC 2.3.1.153
31. R07877 (rxn07667): UDP-glucose + Pelargonidin 3-glucoside <=> UDP + H+ + Pelargonidin 3-O-sophoroside. EC 2.4.1.-, 2.4.1.297; dG'0 -1.4 +/- 0.6 kcal/mol (eQuilibrator)
32. R07878 (rxn07668): UDP-glucose + Cyanidin 3-O-glucoside <=> UDP + H+ + Cyanidin 3-O-sophoroside. EC 2.4.1.-; dG'0 -1.4 +/- 0.6 kcal/mol (eQuilibrator)
33. R07879 (rxn07669): UDP-glucose + Mirtillin <=> UDP + H+ + Delphinidin 3-O-sophoroside. EC 2.4.1.-; dG'0 -1.4 +/- 0.6 kcal/mol (eQuilibrator)
34. hydroxycinnamoyl-CoA:anthocyanidin 3,5-diglucoside 5-O-glucoside-6'''-O-hydroxycinnamoyltransferase (rxn07673): 4-Coumaroyl-CoA + Delphin <=> CoA + Delphinidin 3-O-beta-D-glucoside 5-O-(6-coumaroyl-beta-D-glucoside). EC 2.3.1.153; dG'0 -1.3 +/- 0.6 kcal/mol (eQuilibrator)
35. R07886 (rxn07676): Malonyl-CoA + Delphinidin 3-O-(6-O-malonyl-beta-D-glucoside) <=> CoA + Delphinidin 3-O-3'',6''-O-dimalonylglucoside. EC 2.3.1.-; dG'0 1.3 +/- 0.6 kcal/mol (eQuilibrator)
36. R07900 (rxn07690): Cyanidin 3-O-rutinoside => Cyanidin-3-(p-coumaroyl)-rutinoside-5-glucoside
37. R07901 (rxn07691): Cyanidin-3-(p-coumaroyl)-rutinoside-5-glucoside <=> Peonidin-3-(p-coumaroyl)-rutinoside-5-glucoside. EC 2.1.1.-
38. R07903 (rxn07693): UDP-L-rhamnose + Mirtillin <=> UDP + H+ + Tulipanin. EC 2.4.1.-; dG'0 -3.6 +/- 0.5 kcal/mol (eQuilibrator)
39. R07904 (rxn07694): Tulipanin => Delphinidin-3-(p-coumaroyl)-rutinoside-5-glucoside
40. R07905 (rxn07695): Delphinidin-3-(p-coumaroyl)-rutinoside-5-glucoside <=> Petunidin-3-(p-coumaroyl)-rutinoside-5-glucoside. EC 2.1.1.-
41. R07906 (rxn07696): Petunidin-3-(p-coumaroyl)-rutinoside-5-glucoside <=> Malvidin-3-(p-coumaroyl)-rutinoside-5-glucoside. EC 2.1.1.-
42. R07907 (rxn07697): Delphinidin-3-(p-coumaroyl)-rutinoside-5-glucoside <=> Malvidin-3-(p-coumaroyl)-rutinoside-5-glucoside. EC 2.1.1.-
43. R07911 (rxn07701): UDP-glucose + Mirtillin => UDP + H+ + Delphin. EC 2.4.1.-; dG'0 -18.2 +/- 0.5 kcal/mol (eQuilibrator)
44. UDP-glucose:anthocyanin 3'-O-beta-D-glucosyltransferase (rxn07702): UDP-glucose + Delphin => UDP + H+ + Delphinidin 3,5,3'-triglucoside. EC 2.4.1.238; dG'0 -18.3 +/- 0.5 kcal/mol (eQuilibrator)
45. R07925 (rxn07715): Delphinidin 3,5,3'-triglucoside <=> Gentiodelphin
46. UDP-glucose:delphinidin 3'-O-beta-D-glucosyltransferase (rxn07703): UDP-glucose + Delphinidin 3-O-(6-O-malonyl-beta-D-glucoside) => UDP + H+ + Delphinidin 3-O-(6''-O-malonyl)-beta-glucoside-3'-O-beta-glucoside. EC 2.4.1.238, 2.4.1.249; dG'0 -18.0 +/- 0.5 kcal/mol (eQuilibrator)
47. UDP-glucose:delphinidin 3-O-(6''-O-malonyl)-beta-D-glucoside-3'-O-beta-D-glucoside 5'-O-glucosyltransferase (rxn07704): UDP-glucose + Delphinidin 3-O-(6''-O-malonyl)-beta-glucoside-3'-O-beta-glucoside => UDP + H+ + Ternatin C5. EC 2.4.1.249; dG'0 -18.8 +/- 0.5 kcal/mol (eQuilibrator)
48. R07915 (rxn07705): Ternatin C5 => Ternatin A1
49. UDP-glucose:anthocyanin 3'-O-beta-D-glucosyltransferase (rxn07713): UDP-glucose + Delphinidin 3-glucoside 5-caffoyl-glucoside => UDP + H+ + Albireodelphin. EC 2.4.1.238; dG'0 -18.3 +/- 0.5 kcal/mol (eQuilibrator)
50. R07924 (rxn07714): Albireodelphin <=> Gentiodelphin. EC 2.3.1.-
51. R07926 (rxn07716): Caffeoyl-CoA + Mirtillin <=> CoA + Delphinidin 3-O-(6-caffeoyl-beta-D-glucoside). EC 2.3.1.-
52. R07927 (rxn07717): 4-Coumaroyl-CoA + Pelargonidin 3-glucoside <=> CoA + Pelargonidin 3-(6-p-coumaroyl)glucoside. EC 2.3.1.-
53. R07928 (rxn07718): Caffeoyl-CoA + Cyanidin 3-O-glucoside <=> CoA + Cyanidin 3-(6-p-caffeoyl)glucoside. EC 2.3.1.-, 2.3.1.215
54. R07929 (rxn07719): 4-Coumaroyl-CoA + Mirtillin <=> CoA + Delphinidin 3-(6-p-coumaroyl)glucoside. EC 2.3.1.-
55. hydroxycinnamoyl-CoA:anthocyanidin 3,5-diglucoside 5-O-glucoside-6'''-O-hydroxycinnamoyltransferase (rxn07720): Caffeoyl-CoA + Pelargonin <=> CoA + Pelargonidin 3-glucoside 5-caffeoylglucoside. EC 2.3.1.153
56. hydroxycinnamoyl-CoA:anthocyanidin 3,5-diglucoside 5-O-glucoside-6'''-O-hydroxycinnamoyltransferase (rxn07721): Caffeoyl-CoA + Cyanin <=> CoA + Cyanidin 3-glucoside 5-caffeoylglucoside. EC 2.3.1.153; dG'0 -2.5 +/- 0.6 kcal/mol (eQuilibrator)
57. R07932 (rxn07722): UDPglucuronate + Cyanidin-3-(6'-malonylglucoside) <=> UDP + H+ + Cyanidin-3-O-(6''-O-malonyl-2''-O-glucuronyl)glucoside. EC 2.4.1.-; dG'0 -1.4 +/- 0.6 kcal/mol (eQuilibrator)
58. malonyl-CoA:anthocyanidin-3-O-beta-D-glucoside 6''-O-malonyltransferase (rxn07728): Malonyl-CoA + Mirtillin <=> CoA + Delphinidin 3-O-(6-O-malonyl-beta-D-glucoside). EC 2.3.1.171; dG'0 0.3 +/- 0.6 kcal/mol (eQuilibrator)
59. hydroxycinnamoyl-CoA:anthocyanidin 3,5-diglucoside 5-O-glucoside-6'''-O-hydroxycinnamoyltransferase (rxn07734): Caffeoyl-CoA + Delphin <=> CoA + Delphinidin 3-glucoside 5-caffoyl-glucoside. EC 2.3.1.153; dG'0 -2.5 +/- 0.6 kcal/mol (eQuilibrator)
60. UDP-D-glucuronate:cyanidin-3-O-beta-glucoside 2-O-beta-glucuronosyltransferase (rxn16479): UDPglucuronate + Cyanidin 3-O-glucoside <=> UDP + H+ + Cyanidin 3-O-(2-O-beta-D-glucuronosyl)-beta-D-glucoside. EC 2.4.1.254; dG'0 -0.8 +/- 0.6 kcal/mol (eQuilibrator)
61. 1-O-vanilloyl-beta-D-glucose:cyanidin-3-O-beta-D-glucoside 7-O-beta-D-glucosyltransferase (rxn40108): Cyanidin 3-O-glucoside + 1-O-Vanilloyl-beta-D-glucose <=> H+ + Vanillate + Cyanidin 3,7-di-O-beta-D-glucoside. EC 2.4.1.300
62. 1-O-sinapoyl-beta-D-glucose:cyanidin-3-O-beta-D-glucoside 5-O-beta-D-glucosyltransferase (rxn40110): 1-O-Sinapoyl-beta-D-glucose + Cyanidin 3-O-glucoside => H+ + Sinapate + Cyanin. EC 2.4.1.299
63. UDP-alpha-D-xylose:pelargonidin-3-O-beta-D-glucoside 2'''-O-xylosyltransferase (rxn40130): UDP-xylose + Pelargonidin 3-glucoside <=> UDP + H+ + Pelargonidin 3-O-beta-D-sambubioside. dG'0 -2.3 +/- 0.5 kcal/mol (eQuilibrator)
64. UDP-alpha-D-glucose:pelargonidin-3-O-beta-D-sambubioside 5-O-glucosyltransferase (rxn40133): UDP-glucose + Pelargonidin 3-O-beta-D-sambubioside => UDP + H+ + Pelargonidin 5-O-beta-D-glucoside 3-O-beta-D-sambubioside. dG'0 -18.3 +/- 0.5 kcal/mol (eQuilibrator)
65. UDP-alpha-D-xylose:cyanidin-3-O-beta-D-glucoside 2'''-O-xylosyltransferase (rxn40131): UDP-xylose + Cyanidin 3-O-glucoside <=> UDP + H+ + Cyanidin 3-O-beta-D-sambubioside. dG'0 -2.3 +/- 0.5 kcal/mol (eQuilibrator)
66. UDP-alpha-D-glucose:cyanidin-3-O-beta-D-sambubioside 5-O-glucosyltransferase (rxn40134): UDP-glucose + Cyanidin 3-O-beta-D-sambubioside => UDP + H+ + Cyanidin 5-O-beta-D-glucoside 3-O-beta-D-sambubioside. dG'0 -18.3 +/- 0.5 kcal/mol (eQuilibrator)
67. UDP-alpha-D-xylose:delphinidin-3-O-beta-D-glucoside 2'''-O-xylosyltransferase (rxn40132): UDP-xylose + Mirtillin <=> UDP + H+ + Delphinidin 3-O-beta-D-sambubioside. dG'0 -2.3 +/- 0.5 kcal/mol (eQuilibrator)
68. UDP-alpha-D-glucose:delphinidin-3-O-beta-D-sambubioside 5-O-glucosyltransferase (rxn40135): UDP-glucose + Delphinidin 3-O-beta-D-sambubioside => UDP + H+ + Delphinidin 5-O-beta-D-glucoside 3-O-beta-D-sambubioside. dG'0 -18.2 +/- 0.5 kcal/mol (eQuilibrator)
69. 1-O-vanilloyl-beta-D-glucose:pelargonidin-3-O-beta-D-glucoside 7-O-beta-D-glucosyltransferase (rxn40136): Pelargonidin 3-glucoside + 1-O-Vanilloyl-beta-D-glucose => H+ + Vanillate + Pelargonidin 3,7-di-O-beta-D-glucoside. dG'0 -20.8 +/- 0.6 kcal/mol (eQuilibrator)
70. 1-O-vanilloyl-beta-D-glucose:delphinidin-3-O-beta-D-glucoside 7-O-beta-D-glucosyltransferase (rxn40137): Mirtillin + 1-O-Vanilloyl-beta-D-glucose <=> H+ + Vanillate + Delphinidin 3,7-di-O-beta-D-glucoside
71. 1-O-sinapoyl-beta-D-glucose:pelargonidin-3-O-beta-D-glucoside 5-O-beta-D-glucosyltransferase (rxn40138): 1-O-Sinapoyl-beta-D-glucose + Pelargonidin 3-glucoside => H+ + Sinapate + Pelargonin
72. 1-O-sinapoyl-beta-D-glucose:delphinidin-3-O-beta-D-glucoside 5-O-beta-D-glucosyltransferase (rxn40139): 1-O-Sinapoyl-beta-D-glucose + Mirtillin => H+ + Sinapate + Delphin

These steps belong to the KEGG pathway Anthocyanin biosynthesis.